Pathway figure: Wnt signaling pathways
Paper: Modulation of the central nervous system immune response and neuroinflammation via Wnt signaling in health and neurodegenerative diseases. Kevin Fang, et al. Ibrain. 2024;10(4). PMC11649390, F2
Candidate Homo sapiens genes, from OCR of the figure and alias matching: RYK, CTNNB1, JUN

Caption: Wnt signaling pathways. (A) The Wnt/β‐catenin signaling pathway. Wnt binds to receptors Fzds and coreceptors LRPs, recruiting the destruction complex to the cell membrane via Dvl, which inhibits GSK‐3β from degrading β‐catenin. Extra β‐catenin in the cytoplasm translocates into the nucleus to promote targeting gene transcription. (B) The Wnt/PCP signaling pathway. Wnt ligands bind to the receptors Fzds and coreceptors Ror/Ryk, which activates downstream ROCK and JNK signaling via Dvl. (C) The Wnt/Ca2+ signaling pathway. Wnt‐Fzd binding leads to hydrolysis of PIP2 into DAG and IP3 to influence intracellular Ca2+ influx and regulate downstream gene expression. DAG, 1, 2‐diacylglycerol; Dvl, disheveled; Fzds, frizzleds; GSK‐3β, glycogen synthase kinase 3 protein; IP3, inositol 1, 4, 5‐triphosphate; JNK, c‐Jun N‐terminal kinases; LRPs, co‐receptor low‐density lipoproteins; PCP, planar cell polarity; PIP2, 4,5‐bisphosphate; ROCK, Rho‐associated protein kinases; Ror, tyrosine kinase‐like orphan receptor; Ryk, receptor tyrosine kinases. [Color figure can be viewed at wileyonlinelibrary.com]
